# MADS-box transcription enhancer factor 2B
KEGG ortholog K09261
Symbol: MEF2B

[Pathways]
- cGMP-PKG signaling pathway (map04022)
- Apelin signaling pathway (map04371)

[Diseases]
- Follicular lymphoma (H01613)
- Diffuse large B-cell lymphoma, not otherwise specified (H02434)

[Functional classification]
- KEGG Orthology (KO) > Brite Hierarchies > Protein families: genetic information processing > Transcription factors
- Transcription factors > Eukaryotic type > beta-Scaffold factors with minor groove contacts > MADS-box regulators of differentiation, MEF-2

[Genes in model organisms]
- Homo sapiens (human): MEF2B, BORCS8-MEF2B
- Mus musculus (house mouse): Mef2bl, Mef2b
- Rattus norvegicus (rat): Mef2b
- Danio rerio (zebrafish): mef2b

[References]
- Pollock R and Treisman R. Human SRF-related proteins: DNA-binding properties and potential regulatory targets. Genes Dev 5:2327-41 (1991) PMID:1748287
